NAD(+) biosynthesis in Bacillus mycoides (strain KBAB4) (Bacillus weihenstephanensis)

Class: Cofactor biosynthesis

Sub-pathway: deamido-NAD(+) from nicotinate D-ribonucleotide
Step 1 of 1: Probable nicotinate-nucleotide adenylyltransferase, gene nadD (BcerKBAB4_4183), UniProt A9VHV9, EC 2.7.7.18
  nicotinate beta-D-ribonucleotide + ATP + H(+) = deamido-NAD(+) + diphosphate [RHEA:22860]
  Evidence for the pathway: by sequence model

Sub-pathway: NAD(+) from deamido-NAD(+) (ammonia route)
Step 1 of 1: NH(3)-dependent NAD(+) synthetase, gene nadE (BcerKBAB4_1861), UniProt A9VRQ8, EC 6.3.1.5
  deamido-NAD(+) + NH4(+) + ATP = AMP + diphosphate + NAD(+) + H(+) [RHEA:21188]
  Function: Catalyzes the ATP-dependent amidation of deamido-NAD to form NAD. Uses ammonia as a nitrogen source.
  Evidence for the pathway: by sequence model

Sub-pathway: quinolinate from L-kynurenine
Step 2 of 3: Kynureninase, gene kynU (BcerKBAB4_2559), UniProt A9VHP9, EC 3.7.1.3
  L-kynurenine + H2O = anthranilate + L-alanine + H(+) [RHEA:16813]
  3-hydroxy-L-kynurenine + H2O = 3-hydroxyanthranilate + L-alanine + H(+) [RHEA:25143]
  Cofactors: pyridoxal 5'-phosphate
  Evidence for the pathway: by sequence model

Sub-pathway: quinolinate from iminoaspartate
Step 1 of 1: Quinolinate synthase, gene nadA (BcerKBAB4_4274), UniProt A9VIQ3, EC 2.5.1.72
  iminosuccinate + dihydroxyacetone phosphate => quinolinate + phosphate + 2 H2O + H(+) [RHEA:25888]
  Cofactors: [4Fe-4S] cluster
  Location: Cytoplasm
  Evidence for the pathway: by sequence model
